# BTB/POZ domain-containing protein KCTD19 (gene KCTD19, UniProt A7YWH3, BMDBP02665)

Organism: Bos taurus
Type: enzyme
General function: Involved in protein binding

## Associated metabolites
Potassium